# Erdheim-Chester disease
KEGG disease H02425
Category: Cancer

Erdheim-Chester disease (ECD) is a non-Langerhans-cell form of histiocytosis characterized by infiltration of tissues by foamy histiocytes. Among the more common sites of involvement are the skeleton, central nervous system, cardiovascular system, lungs, kidneys (retroperitoneum) and skin. Recent studies have described that the etiology of ECD may be associated with the V600E BRAF mutation and an array of other activating mitogen-activated protein kinase (MAPK) pathway mutations, suggesting a critical role of this pathway in the pathogenesis and a possible clonal origin of the disease.

[Genes]
  BRAF (mutation) (B-Raf proto-oncogene, serine/threonine kinase)
  MAP2K1 (mutation) (mitogen-activated protein kinase kinase 1)
  ARAF (mutation) (A-Raf proto-oncogene, serine/threonine kinase)
  MAP2K2 (mutation) (mitogen-activated protein kinase kinase 2)
  KRAS (mutation) (KRAS proto-oncogene, GTPase)
  NRAS (mutation) (NRAS proto-oncogene, GTPase)

[Drugs]
  Vemurafenib (BRAF mutation positive)

[Classification]
  Human diseases in ICD-11 classification > 02 Neoplasms > Neoplasms of haematopoietic or lymphoid tissues > 2B31  Histiocytic or dendritic cell neoplasms

[Cross-references]
  ICD-11: 2B31.Y
  MeSH: D031249

[References]
  Mazor RD et al. Erdheim-Chester Disease: a comprehensive review of the literature. Orphanet J Rare Dis 8:137 (2013) doi:10.1186/1750-1172-8-137
  Ozkaya N et al. The histopathology of Erdheim-Chester disease: a comprehensive review of a molecularly characterized cohort. Mod Pathol 31:581-597 (2018) doi:10.1038/modpathol.2017.160
  Campochiaro C et al. Erdheim-Chester disease. Eur J Intern Med 26:223-9 (2015) doi:10.1016/j.ejim.2015.03.004
  Cives M et al. Erdheim-Chester disease: a systematic review. Crit Rev Oncol Hematol 95:1-11 (2015) doi:10.1016/j.critrevonc.2015.02.004
